Chang2010_Reduced_Kidney_FBA (BioModels MODEL1011080004): Alanine and Aspartate Metabolism
Organism: Homo sapiens
1 reaction and 1 gene.

1. aspartatetransaminase (ASPTA), EC 2.6.1.1
   L-Glutamate + Oxaloacetate => 2-Oxoglutarate + L-Aspartate  (cytoplasm)
   Genes: GOT1